disitamab vedotin
Mus musculus, Comparative Toxicogenomics Database, MeSH C000722994

Effects on cell and tissue processes:
- [ERBB2 protein results in increased susceptibility to disitamab vedotin] promotes the reaction [CD274 protein affects cellular metabolic process], in Breast, Cell Line, Tumor (PMID 34657203)
